Compound: S-Methyl-L-cysteine
KEGG compound C22040

[Properties]
- Formula: C4H9NO2S
- Exact mass: 135.0354
- Mol weight: 135.19

[Pathways]
- ABC transporters (map02010)

[Cross-references]
- CAS: 1187-84-4
- PubChem: 384585100
- PDB-CCD: SMC[PDBj]
